# pyridinium-3,5-biscarboxylic acid mononucleotide synthase
KEGG ortholog K06898
Symbol: larB
EC: 2.5.1.143

## Reactions catalysed
Deamino-NAD+ + HCO3- <=> AMP + Pyridinium-3,5-biscarboxylic acid mononucleotide (R12017)

## Functional classification
KEGG Orthology (KO) > Not Included in Pathway or Brite > Unclassified: metabolism > Enzymes with EC numbers
Enzymes > 2. Transferases > 2.5  Transferring alkyl or aryl groups, other than methyl groups > 2.5.1  Transferring alkyl or aryl groups, other than methyl groups (only sub-subclass identified to date) > 2.5.1.143  pyridinium-3,5-biscarboxylic acid mononucleotide synthase

## Genes in model organisms
Synechocystis sp. PCC 6803: sll1489

## Cross-references
COG: COG1691

## References
Desguin B et al. Nickel-pincer cofactor biosynthesis involves LarB-catalyzed pyridinium carboxylation and LarE-dependent sacrificial sulfur insertion. Proc Natl Acad Sci U S A 113:5598-603 (2016) doi:10.1073/pnas.1600486113
